CAY10591
Homo sapiens, Comparative Toxicogenomics Database, MeSH C000627244

CAY10591 results in increased activity of protein:
- SIRT1 (PMID 34520103)

Interactions in context:
- CAY10591 inhibits the reaction [Oxygen deficiency results in increased expression of CA9 protein] (PMID 34520103)
